MNXR178322: Protoporphyrinogen oxidase

Reaction: Protoporphyrin + 6 H2O = protoporphyrinogen IX + 3 O2
Not balanced or not checked.
EC numbers: 1.3.3.4 (protoporphyrinogen oxidase)

The same reaction in each source database:
- ModelSEED rxn28460 (Protoporphyrinogen oxidase; Protoporphyrinogen-IX oxidase; Protoporphyrinogenase; RXN-9259.c): 3 O2 + 6 H+ + ProtoporphyrinogenIX = 6 H2O + Protoporphyrin
- ModelSEED rxn32239 (Protoporphyrinogen oxidase; Protoporphyrinogen-IX oxidase; Protoporphyrinogenase; rxn1386_p): 3 O2 + 6 H+ + ProtoporphyrinogenIX = 6 H2O + Protoporphyrin
